One subsystem of Salb-GEM, a genome-scale metabolic model of Streptomyces albus J1074: 89 reactions and 38 genes.
The model file names no subsystems; reactions are grouped by the subsystem or pathway that their identifiers have in BiGG, VMH, KEGG or MetaCyc, so a group may be only a fragment of its pathway.

reaction | equation | compartment | EC | gene rule | PMID
3-oxoacyl-[acyl-carrier-protein] reductase (n-C4:0) | Acetoacetyl-ACP + H+ + NADPH <-> (3R)-3-Hydroxybutanoyl-[acyl-carrier protein] + NADP+ | cytoplasm | 1.1.1.100 | XNR_0589 or XNR_3581 or XNR_4461 or XNR_4989 or XNR_5007 or XNR_5492 or XNR_5493 or XNR_5881 | -
D-alanine-D-alanine ligase | 2 D-Alanine + ATP -> ADP + D-Alanyl-D-alanine + H+ + Phosphate | cytoplasm | 6.3.2.4 | XNR_1247 | -
UDP-N-acetylmuramoyl-L-alanyl-D-glutamyl-meso-2,6-diaminopimeloyl-D-alanyl-D-alanine synthetase | D-Alanyl-D-alanine + ATP + UDP-N-acetylmuramoyl-L-alanyl-D-gamma-glutamyl-meso-2,6-diaminopimelate -> ADP + H+ + Phosphate + UDP-N-acetylmuramoyl-L-alanyl-D-glutamyl-meso-2,6-diaminopimeloyl-D-alanyl-D-alanine | cytoplasm | 6.3.2.10 | XNR_4791 | -
phospho-N-acetylmuramoyl-pentapeptide-transferase (meso-2,6-diaminopimelate) | Undecaprenyl phosphate + UDP-N-acetylmuramoyl-L-alanyl-D-glutamyl-meso-2,6-diaminopimeloyl-D-alanyl-D-alanine <-> Undecaprenyl-diphospho-N-acetylmuramoyl-L-alanyl-D-glutamyl-meso-2,6-diaminopimeloyl-D-alanyl-D-alanine + UMP | cytoplasm | 2.7.8.13 | XNR_4792 | -
UDP-N-acetylglucosamine-N-acetylmuramyl-(pentapeptide)pyrophosphoryl-undecaprenol N-acetylglucosamine transferase | UDP-N-acetyl-D-glucosamine + Undecaprenyl-diphospho-N-acetylmuramoyl-L-alanyl-D-glutamyl-meso-2,6-diaminopimeloyl-D-alanyl-D-alanine <-> H+ + Undecaprenyl-diphospho-N-acetylmuramoyl-(N-acetylglucosamine)-L-ala-D-glu-meso-2,6-diaminopimeloyl-D-ala-D-ala + UDP | cytoplasm | 2.4.1.227 | XNR_4795 | -
enoyl-[acyl-carrier-protein] reductase (NADH) (n-C18:0) | H+ + NADH + trans-octadec-2-enoyl-[acyl-carrier protein] -> NAD+ + Octadecanoyl-ACP (n-C18:0ACP) | cytoplasm | 1.3.1.9 | XNR_5008 | -
enoyl-[acyl-carrier-protein] reductase (NADPH) (n-C18:0) | H+ + NADPH + trans-octadec-2-enoyl-[acyl-carrier protein] -> NADP+ + Octadecanoyl-ACP (n-C18:0ACP) | cytoplasm | 1.3.1.10 | XNR_5008 | -
enoyl-[acyl-carrier-protein] reductase (NADH) (n-C18:1) | H+ + NADH + trans-3-cis-11-vacceoyl-[acyl-carrier protein] -> NAD+ + cis-octadec-11-enoyl-[acyl-carrier protein] (n-C18:1) | cytoplasm | 1.3.1.9 | XNR_5008 | -
enoyl-[acyl-carrier-protein] reductase (NADPH) (n-C18:1) | H+ + NADPH + trans-3-cis-11-vacceoyl-[acyl-carrier protein] -> NADP+ + cis-octadec-11-enoyl-[acyl-carrier protein] (n-C18:1) | cytoplasm | 1.3.1.10 | XNR_5008 | -
enoyl-[acyl-carrier-protein] reductase (NADH) (n-C4:0) | But-2-enoyl-[acyl-carrier protein] + H+ + NADH -> Butyryl-ACP (n-C4:0ACP) + NAD+ | cytoplasm | 1.3.1.9 | XNR_5008 | -
3-oxoacyl-[acyl-carrier-protein] synthase (n-C6:0) | Butyryl-ACP (n-C4:0ACP) + H+ + Malonyl-[acyl-carrier protein] -> 3-Oxohexanoyl-[acyl-carrier protein] + acyl carrier protein + CO2 | cytoplasm | 2.3.1.179 | XNR_4509 | -
3-oxoacyl-[acyl-carrier-protein] reductase (n-C6:0) | 3-Oxohexanoyl-[acyl-carrier protein] + H+ + NADPH <-> (R)-3-Hydroxyhexanoyl-[acyl-carrier protein] + NADP+ | cytoplasm | 1.1.1.100 | XNR_0589 or XNR_3581 or XNR_4461 or XNR_4989 or XNR_5007 or XNR_5492 or XNR_5493 or XNR_5881 | -
3-hydroxyacyl-[acyl-carrier-protein] dehydratase (n-C6:0) | (R)-3-Hydroxyhexanoyl-[acyl-carrier protein] -> H2O + trans-Hex-2-enoyl-[acyl-carrier protein] | cytoplasm | 4.2.1.59 | - | -
enoyl-[acyl-carrier-protein] reductase (NADH) (n-C6:0) | H+ + NADH + trans-Hex-2-enoyl-[acyl-carrier protein] -> Hexanoyl-ACP (n-C6:0ACP) + NAD+ | cytoplasm | 1.3.1.9 | XNR_5008 | -
3-oxoacyl-[acyl-carrier-protein] synthase (n-C8:0) | H+ + Hexanoyl-ACP (n-C6:0ACP) + Malonyl-[acyl-carrier protein] -> 3-Oxooctanoyl-[acyl-carrier protein] + acyl carrier protein + CO2 | cytoplasm | 2.3.1.179 | XNR_4509 | -
3-oxoacyl-[acyl-carrier-protein] reductase (n-C8:0) | 3-Oxooctanoyl-[acyl-carrier protein] + H+ + NADPH <-> (R)-3-Hydroxyoctanoyl-[acyl-carrier protein] + NADP+ | cytoplasm | 1.1.1.100 | XNR_0589 or XNR_3581 or XNR_4461 or XNR_4989 or XNR_5007 or XNR_5492 or XNR_5493 or XNR_5881 | -
3-hydroxyacyl-[acyl-carrier-protein] dehydratase (n-C8:0) | (R)-3-Hydroxyoctanoyl-[acyl-carrier protein] -> H2O + trans-Oct-2-enoyl-[acyl-carrier protein] | cytoplasm | 4.2.1.59 | - | -
enoyl-[acyl-carrier-protein] reductase (NADH) (n-C8:0) | H+ + NADH + trans-Oct-2-enoyl-[acyl-carrier protein] -> NAD+ + Octanoyl-ACP (n-C8:0ACP) | cytoplasm | 1.3.1.9 | XNR_5008 | -
3-oxoacyl-[acyl-carrier-protein] synthase (n-C10:0) | H+ + Malonyl-[acyl-carrier protein] + Octanoyl-ACP (n-C8:0ACP) -> 3-Oxodecanoyl-[acyl-carrier protein] + acyl carrier protein + CO2 | cytoplasm | 2.3.1.179 | XNR_4509 | -
3-oxoacyl-[acyl-carrier-protein] reductase (n-C10:0) | 3-Oxodecanoyl-[acyl-carrier protein] + H+ + NADPH <-> (R)-3-Hydroxydecanoyl-[acyl-carrier protein] + NADP+ | cytoplasm | 1.1.1.100 | XNR_0589 or XNR_3581 or XNR_4461 or XNR_4989 or XNR_5007 or XNR_5492 or XNR_5493 or XNR_5881 | -
3-hydroxyacyl-[acyl-carrier-protein] dehydratase (n-C10:0) | (R)-3-Hydroxydecanoyl-[acyl-carrier protein] -> H2O + trans-Dec-2-enoyl-[acyl-carrier protein] | cytoplasm | 4.2.1.59 | - | -
enoyl-[acyl-carrier-protein] reductase (NADH) (n-C10:0) | H+ + NADH + trans-Dec-2-enoyl-[acyl-carrier protein] -> Decanoyl-[acp] + NAD+ | cytoplasm | 1.3.1.9 | XNR_5008 | -
3-oxoacyl-[acyl-carrier-protein] synthase (n-C12:0) | Decanoyl-[acp] + H+ + Malonyl-[acyl-carrier protein] -> 3-Oxododecanoyl-[acyl-carrier protein] + acyl carrier protein + CO2 | cytoplasm | 2.3.1.179 | XNR_4509 | -
3-oxoacyl-[acyl-carrier-protein] reductase (n-C12:0) | 3-Oxododecanoyl-[acyl-carrier protein] + H+ + NADPH <-> (R)-3-Hydroxydodecanoyl-[acyl-carrier protein] + NADP+ | cytoplasm | 1.1.1.100 | XNR_0589 or XNR_3581 or XNR_4461 or XNR_4989 or XNR_5007 or XNR_5492 or XNR_5493 or XNR_5881 | -
3-hydroxyacyl-[acyl-carrier-protein] dehydratase (n-C12:0) | (R)-3-Hydroxydodecanoyl-[acyl-carrier protein] -> H2O + trans-Dodec-2-enoyl-[acyl-carrier protein] | cytoplasm | 4.2.1.59 | - | -
enoyl-[acyl-carrier-protein] reductase (NADH) (n-C12:0) | H+ + NADH + trans-Dodec-2-enoyl-[acyl-carrier protein] -> Dodecanoyl-[acyl-carrier protein] + NAD+ | cytoplasm | 1.3.1.9 | XNR_5008 | -
3-oxoacyl-[acyl-carrier-protein] synthase (n-C14:0) | Dodecanoyl-[acyl-carrier protein] + H+ + Malonyl-[acyl-carrier protein] -> 3-Oxotetradecanoyl-[acyl-carrier protein] + acyl carrier protein + CO2 | cytoplasm | 2.3.1.179 | XNR_4509 | -
3-oxoacyl-[acyl-carrier-protein] reductase (n-C14:0) | 3-Oxotetradecanoyl-[acyl-carrier protein] + H+ + NADPH <-> (R)-3-Hydroxytetradecanoyl-[acyl-carrier protein] + NADP+ | cytoplasm | 1.1.1.100 | XNR_0589 or XNR_3581 or XNR_4461 or XNR_4989 or XNR_5007 or XNR_5492 or XNR_5493 or XNR_5881 | -
3-hydroxyacyl-[acyl-carrier-protein] dehydratase (n-C14:0) | (R)-3-Hydroxytetradecanoyl-[acyl-carrier protein] -> H2O + trans-Tetradec-2-enoyl-[acyl-carrier protein] | cytoplasm | 4.2.1.59 | - | -
enoyl-[acyl-carrier-protein] reductase (NADH) (n-C14:0) | H+ + NADH + trans-Tetradec-2-enoyl-[acyl-carrier protein] -> Tetradecanoyl-[acp] + NAD+ | cytoplasm | 1.3.1.9 | XNR_5008 | -
3-oxoacyl-[acyl-carrier-protein] synthase (n-C16:0) | H+ + Malonyl-[acyl-carrier protein] + Tetradecanoyl-[acp] -> 3-Oxohexadecanoyl-[acyl-carrier protein] + acyl carrier protein + CO2 | cytoplasm | 2.3.1.179 | XNR_4509 | -
3-oxoacyl-[acyl-carrier-protein] reductase (n-C16:0) | 3-Oxohexadecanoyl-[acyl-carrier protein] + H+ + NADPH <-> R-3-hydroxypalmitoyl-[acyl-carrier protein] + NADP+ | cytoplasm | 1.1.1.100 | XNR_0589 or XNR_3581 or XNR_4461 or XNR_4989 or XNR_5007 or XNR_5492 or XNR_5493 or XNR_5881 | -
3-hydroxyacyl-[acyl-carrier-protein] dehydratase (n-C16:0) | R-3-hydroxypalmitoyl-[acyl-carrier protein] -> H2O + trans-Hexadec-2-enoyl-[acyl-carrier protein] | cytoplasm | 4.2.1.59 | - | -
enoyl-[acyl-carrier-protein] reductase (NADH) (n-C16:0) | H+ + NADH + trans-Hexadec-2-enoyl-[acyl-carrier protein] -> NAD+ + Hexadecanoyl-[acp] | cytoplasm | 1.3.1.9 | XNR_5008 | -
3-oxoacyl-[acyl-carrier-protein] synthase (n-C18:0) | H+ + Malonyl-[acyl-carrier protein] + Hexadecanoyl-[acp] -> 3-Oxooctadecanoyl-[acyl-carrier protein] + acyl carrier protein + CO2 | cytoplasm | 2.3.1.179 | XNR_4509 | -
3-oxoacyl-[acyl-carrier-protein] reductase (n-C18:0) | 3-Oxooctadecanoyl-[acyl-carrier protein] + H+ + NADPH <-> (R)-3-Hydroxyoctadecanoyl-[acyl-carrier protein] + NADP+ | cytoplasm | 1.1.1.100 | XNR_0589 or XNR_3581 or XNR_4461 or XNR_4989 or XNR_5007 or XNR_5492 or XNR_5493 or XNR_5881 | -
enoyl-[acyl-carrier-protein] reductase (NADPH) (n-C16:0) | H+ + NADPH + trans-Hexadec-2-enoyl-[acyl-carrier protein] -> NADP+ + Hexadecanoyl-[acp] | cytoplasm | 1.3.1.10 | XNR_5008 | -
enoyl-[acyl-carrier-protein] reductase (NADPH) (n-C14:0) | H+ + NADPH + trans-Tetradec-2-enoyl-[acyl-carrier protein] -> Tetradecanoyl-[acp] + NADP+ | cytoplasm | 1.3.1.10 | XNR_5008 | -
enoyl-[acyl-carrier-protein] reductase (NADPH) (n-C12:0) | H+ + NADPH + trans-Dodec-2-enoyl-[acyl-carrier protein] -> Dodecanoyl-[acyl-carrier protein] + NADP+ | cytoplasm | 1.3.1.10 | XNR_5008 | -
enoyl-[acyl-carrier-protein] reductase (NADPH) (n-C10:0) | H+ + NADPH + trans-Dec-2-enoyl-[acyl-carrier protein] -> Decanoyl-[acp] + NADP+ | cytoplasm | 1.3.1.10 | XNR_5008 | -
trans-2-decenoyl-ACP isomerase | trans-Dec-2-enoyl-[acyl-carrier protein] <-> cis-dec-3-enoyl-[acyl-carrier protein] (n-C10:1) | cytoplasm | - | - | -
3-oxoacyl-[acyl-carrier-protein] synthase (n-C12:1) | cis-dec-3-enoyl-[acyl-carrier protein] (n-C10:1) + H+ + Malonyl-[acyl-carrier protein] -> 3-oxo-cis-dodec-5-enoyl-[acyl-carrier protein] + acyl carrier protein + CO2 | cytoplasm | 2.3.1.179 | XNR_4509 | -
3-oxoacyl-[acyl-carrier-protein] reductase (n-C12:1) | 3-oxo-cis-dodec-5-enoyl-[acyl-carrier protein] + H+ + NADPH <-> (R)-3-hydroxy-cis-dodec-5-enoyl-[acyl-carrier protein] + NADP+ | cytoplasm | 1.1.1.100 | XNR_0589 or XNR_3581 or XNR_4461 or XNR_4989 or XNR_5007 or XNR_5492 or XNR_5493 or XNR_5881 | -
3-hydroxyacyl-[acyl-carrier-protein] dehydratase (n-C12:1) | (R)-3-hydroxy-cis-dodec-5-enoyl-[acyl-carrier protein] -> H2O + trans-3-cis-5-dodecenoyl-[acyl-carrier protein] | cytoplasm | 4.2.1.58 | - | -
enoyl-[acyl-carrier-protein] reductase (NADH) (n-C12:1) | H+ + NADH + trans-3-cis-5-dodecenoyl-[acyl-carrier protein] -> cis-dodec-5-enoyl-[acyl-carrier protein] (n-C12:1) + NAD+ | cytoplasm | 1.3.1.9 | XNR_5008 | -
3-oxoacyl-[acyl-carrier-protein] synthase (n-C14:1) | cis-dodec-5-enoyl-[acyl-carrier protein] (n-C12:1) + H+ + Malonyl-[acyl-carrier protein] -> 3-oxo-cis-myristol-7-eoyl-[acyl-carrier protein] + acyl carrier protein + CO2 | cytoplasm | 2.3.1.179 | XNR_4509 | -
3-oxoacyl-[acyl-carrier-protein] reductase (n-C14:1) | 3-oxo-cis-myristol-7-eoyl-[acyl-carrier protein] + H+ + NADPH <-> (R)-3-hydroxy-cis-myristol-7-eoyl-[acyl-carrier protein] + NADP+ | cytoplasm | 1.1.1.100 | XNR_0589 or XNR_3581 or XNR_4461 or XNR_4989 or XNR_5007 or XNR_5492 or XNR_5493 or XNR_5881 | -
3-hydroxyacyl-[acyl-carrier-protein] dehydratase (n-C14:1) | (R)-3-hydroxy-cis-myristol-7-eoyl-[acyl-carrier protein] -> H2O + trans-3-cis-7-myristoleoyl-[acyl-carrier protein] | cytoplasm | 4.2.1.58 | - | -
enoyl-[acyl-carrier-protein] reductase (NADH) (n-C14:1) | H+ + NADH + trans-3-cis-7-myristoleoyl-[acyl-carrier protein] -> NAD+ + cis-tetradec-7-enoyl-[acyl-carrier protein] (n-C14:1) | cytoplasm | 1.3.1.9 | XNR_5008 | -
3-oxoacyl-[acyl-carrier-protein] synthase (n-C16:1) | H+ + Malonyl-[acyl-carrier protein] + cis-tetradec-7-enoyl-[acyl-carrier protein] (n-C14:1) -> 3-oxo-cis-palm-9-eoyl-[acyl-carrier protein] + acyl carrier protein + CO2 | cytoplasm | 2.3.1.179 | XNR_4509 | -
3-oxoacyl-[acyl-carrier-protein] reductase (n-C16:1) | 3-oxo-cis-palm-9-eoyl-[acyl-carrier protein] + H+ + NADPH <-> (R)-3-hydroxy-cis-palm-9-eoyl-[acyl-carrier protein] + NADP+ | cytoplasm | 1.1.1.100 | XNR_0589 or XNR_3581 or XNR_4461 or XNR_4989 or XNR_5007 or XNR_5492 or XNR_5493 or XNR_5881 | -
3-hydroxyacyl-[acyl-carrier-protein] dehydratase (n-C16:1) | (R)-3-hydroxy-cis-palm-9-eoyl-[acyl-carrier protein] -> H2O + trans-3-cis-9-palmitoleoyl-[acyl-carrier protein] | cytoplasm | 4.2.1.58 | - | -
enoyl-[acyl-carrier-protein] reductase (NADH) (n-C16:1) | H+ + NADH + trans-3-cis-9-palmitoleoyl-[acyl-carrier protein] -> cis-hexadec-9-enoyl-[acyl-carrier protein] (n-C16:1) + NAD+ | cytoplasm | 1.3.1.9 | XNR_5008 | -
3-oxoacyl-[acyl-carrier-protein] synthase (n-C18:1) | H+ + cis-hexadec-9-enoyl-[acyl-carrier protein] (n-C16:1) + Malonyl-[acyl-carrier protein] -> 3-oxo-cis-vacc-11-enoyl-[acyl-carrier protein] + acyl carrier protein + CO2 | cytoplasm | 2.3.1.179 | XNR_4509 | -
3-oxoacyl-[acyl-carrier-protein] reductase (n-C18:1) | 3-oxo-cis-vacc-11-enoyl-[acyl-carrier protein] + H+ + NADPH <-> (R)-3-hydroxy-cis-vacc-11-enoyl-[acyl-carrier protein] + NADP+ | cytoplasm | 1.1.1.100 | XNR_0589 or XNR_3581 or XNR_4461 or XNR_4989 or XNR_5007 or XNR_5492 or XNR_5493 or XNR_5881 | -
enoyl-[acyl-carrier-protein] reductase (NADPH) (n-C16:1) | H+ + NADPH + trans-3-cis-9-palmitoleoyl-[acyl-carrier protein] -> cis-hexadec-9-enoyl-[acyl-carrier protein] (n-C16:1) + NADP+ | cytoplasm | 1.3.1.10 | XNR_5008 | -
enoyl-[acyl-carrier-protein] reductase (NADPH) (n-C14:1) | H+ + NADPH + trans-3-cis-7-myristoleoyl-[acyl-carrier protein] -> NADP+ + cis-tetradec-7-enoyl-[acyl-carrier protein] (n-C14:1) | cytoplasm | 1.3.1.10 | XNR_5008 | -
enoyl-[acyl-carrier-protein] reductase (NADPH) (n-C12:1) | H+ + NADPH + trans-3-cis-5-dodecenoyl-[acyl-carrier protein] -> cis-dodec-5-enoyl-[acyl-carrier protein] (n-C12:1) + NADP+ | cytoplasm | 1.3.1.10 | XNR_5008 | -
enoyl-[acyl-carrier-protein] reductase (NADPH) (n-C8:0) | H+ + NADPH + trans-Oct-2-enoyl-[acyl-carrier protein] -> NADP+ + Octanoyl-ACP (n-C8:0ACP) | cytoplasm | 1.3.1.10 | XNR_5008 | -
enoyl-[acyl-carrier-protein] reductase (NADPH) (n-C6:0) | H+ + NADPH + trans-Hex-2-enoyl-[acyl-carrier protein] -> Hexanoyl-ACP (n-C6:0ACP) + NADP+ | cytoplasm | 1.3.1.10 | XNR_5008 | -
enoyl-[acyl-carrier-protein] reductase (NADPH) (n-C4:0) | But-2-enoyl-[acyl-carrier protein] + H+ + NADPH -> Butyryl-ACP (n-C4:0ACP) + NADP+ | cytoplasm | 1.3.1.10 | XNR_5008 | -
fatty-acid-CoA thioesterase (decanoate) | Decanoyl-CoA (n-C10:0CoA) + H2O -> CoA + Decanoate (n-C10:0) + H+ | cytoplasm | 3.1.2.2 | XNR_0179 or XNR_4215 | -
fatty-acid-CoA thioesterase (dodecanoate) | Dodecanoyl-CoA (n-C12:0CoA) + H2O -> CoA + Dodecanoate (n-C12:0) + H+ | cytoplasm | 3.1.2.2 | XNR_0179 or XNR_4215 | -
fatty-acid-CoA thioesterase (tetradecanoate) | H2O + Tetradecanoyl-CoA (n-C14:0CoA) -> CoA + H+ + tetradecanoate (n-C14:0) | cytoplasm | 3.1.2.2 | XNR_0179 or XNR_4215 | -
fatty-acid-CoA thioesterase (tetradecenoate) | H2O + Tetradecenoyl-CoA (n-C14:1CoA) -> CoA + H+ + tetradecenoate (n-C14:1) | cytoplasm | - | XNR_0179 or XNR_4215 | -
fatty-acid-CoA thioesterase (hexadecanoate) | H2O + Palmitoyl-CoA (n-C16:0CoA) -> CoA + H+ + Hexadecanoate (n-C16:0) | cytoplasm | 3.1.2.22 | XNR_0179 or XNR_4215 | -
fatty-acid-CoA thioesterase (hexadecenoate) | H2O + Hexadecenoyl-CoA (n-C16:1CoA) -> CoA + H+ + Hexadecenoate (n-C16:1) | cytoplasm | - | XNR_0179 or XNR_4215 | -
fatty-acid-CoA thioesterase (octadecanoate) | H2O + Stearoyl-CoA (n-C18:0CoA) -> CoA + H+ + octadecanoate (n-C18:0) | cytoplasm | 4.2.1.58 | XNR_0179 or XNR_4215 | -
fatty-acid-CoA thioesterase (octadecenoate) | H2O + Octadecenoyl-CoA (n-C18:1CoA) -> CoA + H+ + octadecenoate (n-C18:1) | cytoplasm | - | XNR_0179 or XNR_4215 | -
fatty-acid-CoA thioesterase (hexanoate) | H2O + Hexanoyl-CoA (n-C6:0CoA) -> CoA + H+ + Hexanoate (n-C6:0) | cytoplasm | - | XNR_0179 or XNR_4215 | -
fatty-acid-CoA thioesterase (octanoate) | H2O + Octanoyl-CoA (n-C8:0CoA) -> CoA + H+ + octanoate (n-C8:0) | cytoplasm | - | XNR_0179 or XNR_4215 | -
glucosamine-1-phosphate N-acetyltransferase | Acetyl-CoA + D-Glucosamine 1-phosphate <-> N-Acetyl-D-glucosamine 1-phosphate + CoA + H+ | cytoplasm | 2.3.1.157 | XNR_2060 | -
UDP-N-acetylglucosamine diphosphorylase | N-Acetyl-D-glucosamine 1-phosphate + H+ + UTP <-> Diphosphate + UDP-N-acetyl-D-glucosamine | cytoplasm | 2.7.7.23 | XNR_2060 | -
UDP-N-acetylglucosamine 1-carboxyvinyltransferase | Phosphoenolpyruvate + UDP-N-acetyl-D-glucosamine <-> Phosphate + UDP-N-acetyl-3-O-(1-carboxyvinyl)-D-glucosamine | cytoplasm | 2.5.1.7 | XNR_0786 or XNR_1843 | -
UDP-N-acetylenolpyruvoylglucosamine reductase | H+ + NADPH + UDP-N-acetyl-3-O-(1-carboxyvinyl)-D-glucosamine -> NADP+ + UDP-N-acetylmuramate | cytoplasm | 1.3.1.98 | XNR_3700 | -
UDP-N-acetylmuramoyl-L-alanine synthetase | L-Alanine + ATP + UDP-N-acetylmuramate -> ADP + H+ + Phosphate + UDP-N-acetylmuramoyl-L-alanine | cytoplasm | 6.3.2.8 | XNR_0744 | -
UDP-N-acetylmuramoyl-L-alanyl-D-glutamate synthetase | ATP + D-Glutamate + UDP-N-acetylmuramoyl-L-alanine -> ADP + H+ + Phosphate + UDP-N-acetylmuramoyl-L-alanyl-D-glutamate | cytoplasm | 6.3.2.9 | XNR_4793 | -
UDP-N-acetylmuramoyl-L-alanyl-D-glutamyl-meso-2,6-diaminopimelate synthetase | meso-2,6-Diaminoheptanedioate + ATP + UDP-N-acetylmuramoyl-L-alanyl-D-glutamate -> ADP + H+ + Phosphate + UDP-N-acetylmuramoyl-L-alanyl-D-gamma-glutamyl-meso-2,6-diaminopimelate | cytoplasm | 6.3.2.13 | XNR_4790 | -
UDP-N-acetylglucosamine 2-epimerase | UDP-N-acetyl-D-glucosamine <-> UDP-N-acetyl-D-mannosamine | cytoplasm | 5.1.3.14 | - | -
UDP-N-acetyl-D-mannosamine oxidoreductase | H2O + 2 NAD+ + UDP-N-acetyl-D-mannosamine <-> 3 H+ + 2 NADH + UDP-N-acetyl-D-mannosaminouronate | cytoplasm | 1.1.1.336 | XNR_3808 | -
UTP-glucose-1-phosphate uridylyltransferase (irreversible) | D-Glucose 1-phosphate + H+ + UTP <-> Diphosphate + UDPglucose | cytoplasm | 2.7.7.9 | XNR_2129 | -
UDPglucose 6-dehydrogenase | H2O + 2 NAD+ + UDPglucose <-> 3 H+ + 2 NADH + UDP-D-glucuronate | cytoplasm | 1.1.1.22 | XNR_1952 | -
glutamine-fructose-6-phosphate transaminase | D-Fructose 6-phosphate + L-Glutamine -> D-Glucosamine 6-phosphate + L-Glutamate | cytoplasm | 2.6.1.16 | XNR_3766 or XNR_4184 | -
phosphoglucosamine mutase | D-Glucosamine 1-phosphate <-> D-Glucosamine 6-phosphate | cytoplasm | 5.4.2.10 | XNR_3762 | -
glutamate racemase | D-Glutamate <-> L-Glutamate | cytoplasm | 5.1.1.3 | XNR_0060 | -
GDP-mannose 4,6-dehydratase | GDP-D-mannose -> GDP-4-dehydro-6-deoxy-D-mannose + H2O | cytoplasm | 4.2.1.47 | XNR_1878 or XNR_2077 | -
myo-inositol 1-phosphatase | H2O + 1D-myo-Inositol 1-phosphate -> myo-Inositol + Phosphate | cytoplasm | 3.1.3.25 | XNR_1012 | -
dTDPglucose 4,6-dehydratase | dTDPglucose -> dTDP-4-dehydro-6-deoxy-D-glucose + H2O | cytoplasm | 4.2.1.46 | XNR_0594 | -
undecaprenyl-diphosphatase | H2O + Undecaprenyl diphosphate -> H+ + Phosphate + Undecaprenyl phosphate | cytoplasm | 3.6.1.27 | XNR_0427 or XNR_2063 or XNR_3238 or XNR_5507 | -

Subsystem: Cell Envelope Biosynthesis